A KEGG ortholog group

This ortholog is type IV secretion system T-DNA border endonuclease VirD1.
KEGG ortholog K18433
Symbol: virD1
